# Iron-sulfur cluster assembly 2 homolog, mitochondrial (gene ISCA2, UniProt Q86U28, HMDBP08676, locus 14q24.3); also called HESB-like domain-containing protein 1

Organism: Homo sapiens
Location: Mitochondrion
General function: Involved in structural molecule activity
Specific function: Involved in the assembly of mitochondrial iron-sulfur proteins. Probably involved in the binding of an intermediate of Fe/S cluster assembly
Domains: Fe-S_biosyn (PF01521)

## Associated metabolites
Fe2+

## Gene Ontology
Function: structural molecule activity; iron-sulfur cluster binding; metal cluster binding; binding
Process: metallo-sulfur cluster assembly; cofactor biosynthetic process; iron-sulfur cluster assembly; cellular biosynthetic process; biosynthetic process; metabolic process

## References
PMID 14702039, PMID 15489334, PMID 12508121